# Tumor necrosis factor (ligand) superfamily, member 7 (TNFSF7 / CD70 / CD27L)
Organism: Homo sapiens

Receptors in cell-cell communication lists:
CD27 (CD27 antigen): listed by Kirouac 2010